# Vasorin (gene VASN, UniProt Q6EMK4, HMDBP14472); also called Protein slit-like 2

Organism: Homo sapiens
Specific function: May act as an inhibitor of TGF-beta signaling.
Domains: EGF (PF00008), LRR_8 (PF13855)

## Associated metabolites
TGF-beta

## Gene Ontology
Biological process: negative regulation of transforming growth factor beta receptor signaling pathway; cellular response to hypoxia; negative regulation of epithelial to mesenchymal transition; cellular response to redox state
Cellular component: integral to membrane; mitochondrion; extracellular vesicular exosome; plasma membrane; extracellular space; cell surface; lysosomal membrane; extracellular matrix
Molecular function: transforming growth factor beta binding; cadherin binding

## References
PMID 19159218, PMID 15489334, PMID 18669648, PMID 12975309, PMID 16335952, PMID 19139490, PMID 22171320, PMID 15247411